3-hydroxy-5-methyl-benzoate (cpd32242) in ModelSEED biochemistry

formula C8H7O3, charge -1, mass 151.141; SMILES Cc1cc(O)cc(C(=O)[O-])c1; InChIKey CFXOUQXGRQXUSE-UHFFFAOYSA-M

Synonyms: 3-hydroxy-5-methyl-benzoic acid

MetaCyc CPD-18275

Formed in:
- H2O + NADP + 3-hydroxy-5-methylbenzaldehyde => NADPH + 2 H+ + 3-hydroxy-5-methyl-benzoate (rxn45013)
Consumed in:
- NADH + O2 + H+ + 3-hydroxy-5-methyl-benzoate => H2O + NAD + 3-methylgentisate (rxn42426)